ACYP2 (Homo sapiens): relations recorded in Comparative Toxicogenomics Database
This database curates links between chemicals and genes. Its gene-to-gene pairs are inferred by rule, often only because both genes are linked to the same chemical, so the cited papers may not show a direct effect.

ACYP2 controls expression of GAP43 [PMID 30391265].
ACYP2 has its expression controlled by TGFB1 [PMID 30165855].
ACYP2 has its state changed by AQP7 [PMID 11972053, 32406909]; AQP9 [PMID 11972053, 19341753, 32406909]; AS3MT [PMID 28537708, 32406909]; CTSL [PMID 23968587, 32406909]; GSTO1 [PMID 16930657, 32406909]; PNP [PMID 12928150, 19248796, 32406909]; SLCO1B1 [PMID 16479312, 32406909].
ACYP2 is affected by (-)-demecolcine [PMID 23649840]; 17beta-estradiol [PMID 19484750, 23019147, 30165855]; 17beta-hydroxy-5alpha-androstan-3-one [PMID 16631469]; 4,4'-sulfonyldiphenol [PMID 34186270]; Arsenic Trioxide [PMID 27829220]; Bisphenol B [PMID 34186270]; CGP 52608 [PMID 28238834]; Copper [PMID 20971185]; O-methyleugenol [PMID 32234424]; Oxadiazon [PMID 30391265]; acrylamide [PMID 32763439]; aflatoxin B1 [PMID 30157460]; arsenite(3-) [PMID 32406909]; atrazine [PMID 22378314]; benzo[a]pyrene [PMID 21632981, 22228805, 22316170, 26238291, 30157460]; benzo[a]pyrene diol epoxide I [PMID 26238291]; bisphenol A [PMID 31601247, 34186270]; cisplatin [PMID 27392435]; copper(II) sulfate [PMID 19549813]; cyclosporin A [PMID 25562108]; doxorubicin [PMID 29803840]; nickel atom [PMID 25583101]; paracetamol [PMID 26690555]; testosterone [PMID 33359661]; valproic acid [PMID 23179753, 24935251, 25979313, 28001369, 29154799].
ACYP2 is in a complex with G3BP1; RORA.